Organism: Homo sapiens

Ligands in cell-cell communication lists:
1. LMAN1 (Protein ERGIC-53): listed by CellTalkDB, LIANA consensus; PMID 20138881

Receptor: MCFD2
Protein name: Multiple coagulation factor deficiency protein 2